HEY2
Type: protein
Organism: Homo sapiens
Identifier: Q9UBP5
Protein name: Hairy/enhancer-of-split related with YRPW motif protein 2

Curated causal relations that act on it:
1. NOTCH (protein family: NOTCH1, NOTCH2, NOTCH4, NOTCH3) increases the expression of HEY2 by transcriptional regulation (indirect).
  Evidence (PMID 12548545; Homo sapiens): SKIP, a CBF1-associated protein, interacts with the ankyrin repeat domain of NotchIC To facilitate NotchIC function.
2. NOTCH4 (Neurogenic locus notch homolog protein 4) increases the expression of HEY2 by transcriptional regulation (indirect).
  Evidence (PMID 12548545; Homo sapiens): Herp1 appears to be important particularly in the development of vascular tissue, and herp1might be regulated by vascular-specific isoforms of ligands and receptors such as dll4 and notch4